mmu-miR-20b-3p
Mus musculus, miRTarBase

Content: experimentally tested microRNA to target interactions; genes are those of the organism named

Repressed targets with strong evidence (1):
- Slc40a1 (solute carrier family 40 (iron-regulated transporter), member 1): Luciferase reporter assay, Western blotting, qRT-PCR; PMID 31554201
